Organism: Homo sapiens

Regulation collected from pathway and interaction resources:
- CD247 (T-cell surface glycoprotein CD3 zeta chain) activates [this gene product] [ACSN, BioGRID, ELM, HINT, HPRD, InnateDB, IntAct, KEGG, Lit-BM-17, NetPath, SPIKE, TCRcuration, Wang; PMID 7737297, 9036949, 7761456, 9295038, 10704231, 10752619, 15832366, 21957439, 24463463, 25287889, 7509083, 7522230, 7528772, 7659156, 8648092, 8901551, 9185620, 8366117, 11353765, 20637659, 26390156, 8906806, 16189514, 10358158, 10358164, 10562324, 10925299, 11438547, 11449354, 11875494, 12393695, 12415267, 12731048, 12811837, 15081523, 15099567, 15268851, 15735648, 16713974, 17371980, 18768831, 20435894, 20814939, 21059766, 2139103, 23109003, 23414611, 23508573, 23620508, 23886063, 24378531, 24445665, 26192618, 7523143, 7600293, 8344348, 8478617, 8551221, 8642247, 9603467, 9625766, 9738502]
- LCK (Tyrosine-protein kinase Lck) activates [this gene product] [BioGRID, Cui2007, DOMINO, HINT, HPRD, HPRD-phos, InnateDB, IntAct, KEGG, Kinexus, Lit-BM-17, NetPath, PhosphoNetworks, PhosphoPoint, PhosphoSite, REACH, RLIMS-P, SIGNOR, SPIKE, SignaLink3, Sparser, Wang, dbPTM, iPTMnet, phosphoELM; PMID 10318843, 10556826, 16461343, 17998387, 15144186, 7961936, 8798643, 9685404, 10037717, 10202147, 11270871, 12522270, 15268851, 15292262, 15592455, 15659558, 16094384, 17192257, 7642520, 8756661, 11514605, 16339550, 27869819, 31932281, 16839418, 20945976, 21103055, 21829558, 21917715, 22238573, 23758320, 23874979, 23933134, 25137454, 29269020, 30356330, 33917227, 34161759, 34489451, 7612267, 8955094, 9199177, 16189514, 23331499]
- [this gene product] ([this gene product]) activates [this gene product] [HPRD, HPRD-phos, Kinexus, NetPath, PhosphoSite, SIGNOR, SPIKE, dbPTM, iPTMnet, phosphoELM; PMID 10037717, 15144186, 19901323, 7961936, 8798643, 10202147, 10318843, 11270871, 11828374, 12522270, 15268851, 15292262, 15592455, 15659558, 16094384, 17192257, 7642520, 7798261, 8756661, 11572860, 12447358, 12504004, 14766232, 15143214, 16339550, 19770358, 7629168, 7760813, 8366117, 8530437, 9685404, 9624129, 16049944, 19690332]
- SRC (Proto-oncogene tyrosine-protein kinase Src) activates [this gene product] [Li2012, NetworKIN, PhosphoSite, SIGNOR, Sparser, Wang; PMID 17570479, 10037717, 10202147, 10318843, 11514606, 12648457, 15268851, 15292262, 16081816, 16111633, 16461343, 17579062, 17942891, 27941787, 29073235, 30992398, 32184287, 33482200, 33531381, 34429382, 8808675, 34161759]
- CBL (E3 ubiquitin-protein ligase CBL) inhibits [this gene product] [ACSN, BioGRID, Cui2007, DIP, HINT, HPRD, IntAct, LMPID, Lit-BM-17, NetPath, SPIKE, TCRcuration, Wang; PMID 10078535, 10779765, 9407100, 9988730, 22266821, 10966114, 29053960, 8798643, 10074432, 11133830, 15737992, 11353765, 16503409, 10358158, 15169881, 15268851, 18835194, 20189481, 23109003, 26192618]
- ABL1 (Tyrosine-protein kinase ABL1) acts on [this gene product] [HPRD, Kinexus, Li2012, NetPath, PhosphoPoint, PhosphoSite, REACH, SPIKE, Wang, iPTMnet, phosphoELM; PMID 7760813, 10037717, 10202147, 10318843, 12522270, 15268851, 15292262, 15592455, 16094384, 7961936, 19290927]
- CD3E (T-cell surface glycoprotein CD3 epsilon chain) activates [this gene product] [BioGRID, Cui2007, ELM, HINT, HPRD, Lit-BM-17, NetPath, SPIKE, Sparser, Wang; PMID 7761456, 17617578, 9698567, 11855827, 8366117, 8906806, 21900181]
- PTPN6 (Tyrosine-protein phosphatase non-receptor type 6) inhibits (majority of sources) or activates [this gene product] [HPRD, InnateDB, KEGG, SIGNOR, SPIKE, TCRcuration, Wang; PMID 10458769, 8638162, 12763134, 16189514, 23109003, 23180781]
- CBLB (E3 ubiquitin-protein ligase CBL-B) inhibits [this gene product] [BioGRID, HINT, HPRD, KEGG, NetPath, SPIKE, Wang; PMID 10074432, 21453975, 23851457, 16189514, 17038529]
- EGFR (Epidermal growth factor receptor) acts on [this gene product] [DOMINO, HINT, IntAct, Lit-BM-17, PhosphoPoint, SPIKE; PMID 16273093, 22973453, 24658140, 25402006, 31980649]
- SHC1 (SHC-transforming protein 1) acts on [this gene product] [HINT, HPRD, NetPath, PhosphoSite, SPIKE, Wang, iPTMnet, phosphoELM; PMID 15688026, 9685404, 7961936, 8761298, 16189514]
- FYN (Tyrosine-protein kinase Fyn) activates [this gene product] [HPRD, KEGG, NetPath, PhosphoPoint, SIGNOR, SPIKE, Sparser, Wang; PMID 7760813, 16839418, 23150273, 16713569]
- VAV1 (Proto-oncogene vav) activates [this gene product] [BioGRID, HINT, HPRD, SIGNOR, SPIKE, Wang; PMID 7798261, 9151714, 16339550, 16189514]
- ACP1 (Low molecular weight phosphotyrosine protein phosphatase) activates (majority of sources) or inhibits [this gene product] [DEPOD, HPRD, HPRD-phos, SPIKE, Wang; PMID 11976341, 16189514]
- ERBB3 (Receptor tyrosine-protein kinase erbB-3) acts on [this gene product] [DOMINO, HINT, PhosphoPoint, SPIKE; PMID 16273093, 22973453]
- PTPN22 (Tyrosine-protein phosphatase non-receptor type 22) inhibits [this gene product] [DEPOD, HPRD, IntAct, Kinexus, Reactome, SIGNOR, SPIKE; PMID 16461343, 15659558]
- CD247+CD3D+CD3E+CD3G complex activates [this gene product] [SIGNOR; PMID 1423621]
- DLG1 (MAGUK scaffold protein DLG1) activates [this gene product] [KEGG, SIGNOR, Wang; PMID 34960191]
- FCRL3 (Fc receptor-like protein 3) activates [this gene product] [HPRD, NetPath, SIGNOR; PMID 12051764]
- LYN (Tyrosine-protein kinase Lyn) acts on [this gene product] [NetworKIN, Wang; PMID 17570479]
- MAPK14 (Mitogen-activated protein kinase 14) activates or inhibits [this gene product] [PhosphoSite, SIGNOR, Wang; PMID 29440413]
- PTCRA (Pre T-cell antigen receptor alpha) activates [this gene product] [SIGNOR; PMID 1717999]
- PTPRG (Receptor-type tyrosine-protein phosphatase gamma) activates [this gene product] [SIGNOR; PMID 25624455]
- RHOH (Rho-related GTP-binding protein RhoH) activates [this gene product] [SIGNOR; PMID 17028588]
- STOML2 (Stomatin-like protein 2, mitochondrial) activates [this gene product] [SIGNOR; PMID 18641330]
- TYROBP (TYRO protein tyrosine kinase-binding protein) activates [this gene product] [HPRD, KEGG, Wang; PMID 9490415]
- Signalling regulators without a cited paper, each inhibits [this gene product]: AMBP, HRC [KEGG]; CBLC [Wang]
- Signalling regulators without a cited paper, each activates [this gene product]: BMPR1A, EPHA3, PDPK1, TYRO3 [PhosphoNetworks, Wang]; CD247+CD3D+CD3E+CD3G+CD4 [KEGG-MEDICUS]; CD28, CD80, CD86, CSNK2A1, FGR, MAP3K7, PAK4, PNCK, PRKCH, RPS6KA1, TBK1, WEE1 [Wang]; CD4 [Cui2007, Wang]; FCER1G [KEGG, Wang]; SLK, SYNM [KEGG]
- CREM (cAMP-responsive element modulator) induces transcription of [this gene product] [TRRUST, DoRothEA confidence D; PMID 16237091]
- E2F4 (Transcription factor E2F4) regulates transcription of [this gene product] [HTRIdb; PMID 17531812]
- hsa-miR-34a targets the mRNA of [this gene product] [miRTarBase; PMID 21205967]
- hsa-miR-34b-3p targets the mRNA of [this gene product] [miRTarBase; PMID 21205967]
- hsa-miR-34c-5p targets the mRNA of [this gene product] [miRTarBase; PMID 21205967]
- hsa-miR-631 targets the mRNA of [this gene product] [miRTarBase; PMID 26620225]
- Phosphorylation at Tyr8 by [this gene product] [HPRD, KEA; PMID 10037717]
- Phosphorylation at Tyr12 by LCK [HPRD, KEA; PMID 10318843, 10037717, 10202147, 12522270, 15268851, 15292262, 15592455, 16094384, 7961936]; [this gene product] [HPRD, KEA; PMID 10037717, 10202147, 10318843, 12522270, 15268851, 15292262, 15592455, 16094384, 7961936]; ABL1 [KEA; PMID 10037717, 10202147, 10318843, 12522270, 15268851, 15292262, 15592455, 16094384, 7961936]
- Phosphorylation at Tyr69 by LCK [HPRD, KEA, PhosphoSite, SIGNOR; PMID 7961936]
- Phosphorylation at Tyr126 by [this gene product] [HPRD, KEA, PhosphoSite, RLIMS-P, SIGNOR, phosphoELM; PMID 7961936]; LCK [HPRD, PhosphoSite, phosphoELM]
- Phosphorylation at Tyr167 by LCK [KEA; PMID 7961936, 9685404]; SHC1 [KEA; PMID 7961936, 9685404]
- Phosphorylation at Tyr178 by LCK [HPRD, KEA, PhosphoSite, SIGNOR; PMID 7961936]
- Phosphorylation at Tyr185 by LCK [KEA; PMID 11270871, 12522270, 15592455, 15659558, 16094384, 7642520, 7961936, 8756661]; [this gene product] [KEA; PMID 11270871, 12522270, 15592455, 15659558, 16094384, 7642520, 7961936, 8756661]
- Phosphorylation at Tyr186 by LCK [KEA; PMID 11270871, 12522270, 15144186, 15592455, 15659558, 16094384, 7642520, 7961936, 8756661]; [this gene product] [KEA; PMID 11270871, 12522270, 15144186, 15592455, 15659558, 16094384, 7642520, 7961936, 8756661]
- Dephosphorylation at Tyr292 by PTPRG [SIGNOR; PMID 25624455]; ACP1 [DEPOD, HPRD; PMID 11976341]
- Phosphorylation at Tyr292 by [this gene product] [HPRD, KEA, PhosphoSite, RLIMS-P, SIGNOR, phosphoELM; PMID 15144186, 19901323, 7961936, 15592455, 15659558, 16094384, 17192257, 8756661, 9199177]; LCK [HPRD, KEA, PhosphoNetworks, PhosphoSite, phosphoELM; PMID 15144186, 15592455, 15659558, 16094384, 17192257, 7961936, 8756661]; PTPRG [SIGNOR; PMID 25624455]
- Phosphorylation at Thr293 by MAPK14 [PhosphoSite, SIGNOR; PMID 29440413]
- Dephosphorylation at Tyr315 by PTPRG [SIGNOR; PMID 25624455]
- Phosphorylation at Tyr315 by LCK [PhosphoSite, REACH, Sparser, dbPTM; PMID 16339550, 21917715, 29269020, 30356330, 10037717, 12522270, 15592455, 16094384]; [this gene product] [HPRD, KEA, PhosphoSite, SIGNOR, phosphoELM; PMID 10037717, 11828374, 12522270, 15592455, 16094384, 7798261]; PTPRG [SIGNOR; PMID 25624455]
- Dephosphorylation at Tyr319 by PTPRG [SIGNOR; PMID 25624455]
- Phosphorylation at Tyr319 by LCK [HPRD, KEA, PhosphoSite, REACH, SIGNOR, Sparser, phosphoELM; PMID 10318843, 10037717, 10202147, 12522270, 15268851, 15292262, 15592455, 16094384, 7961936, 16839418, 20945976, 21103055, 21829558, 21917715, 23758320, 25137454, 29269020, 33917227, 34161759, 34489451]; [this gene product] [HPRD, KEA, PhosphoSite, RLIMS-P, SIGNOR, phosphoELM; PMID 10037717, 10202147, 10318843, 12522270, 15268851, 15292262, 15592455, 16094384, 7961936, 23758320]; ABL1 [HPRD, KEA, Li2012, PhosphoSite, REACH, phosphoELM; PMID 10037717, 10202147, 10318843, 12522270, 15268851, 15292262, 15592455, 16094384, 7961936, 19290927]; PTPRG [SIGNOR; PMID 25624455]; SRC [KEA, Li2012, PhosphoSite; PMID 17570479]
- Phosphorylation at Tyr474 by LCK [HPRD, KEA, PhosphoSite, SIGNOR, phosphoELM; PMID 7961936, 9685404]; SHC1 [HPRD, KEA, PhosphoSite, phosphoELM; PMID 7961936, 9685404]
- Phosphorylation at Tyr492 by LCK [HPRD, KEA, PhosphoNetworks, PhosphoSite, REACH, SIGNOR, Sparser, phosphoELM; PMID 11270871, 12522270, 15592455, 15659558, 16094384, 17192257, 7642520, 7961936, 8756661, 7612267]; [this gene product] [HPRD, KEA, PhosphoSite, RLIMS-P, SIGNOR, phosphoELM; PMID 11270871, 12522270, 15592455, 15659558, 16094384, 17192257, 7642520, 7961936, 8756661, 23874979]
- Dephosphorylation at Tyr493 by PTPN22 [DEPOD, SIGNOR; PMID 16461343]
- Phosphorylation at Tyr493 by LCK [HPRD, KEA, PhosphoNetworks, PhosphoSite, REACH, RLIMS-P, SIGNOR, Sparser, phosphoELM; PMID 11270871, 12522270, 15144186, 15592455, 15659558, 16094384, 7642520, 7961936, 8756661, 20945976, 21103055, 22238573, 23874979, 23933134, 7612267, 8955094, 9199177]; [this gene product] [HPRD, KEA, PhosphoSite, REACH, RLIMS-P, SIGNOR, phosphoELM; PMID 11270871, 12522270, 15144186, 15592455, 15659558, 16094384, 7642520, 7961936, 8756661, 16049944, 20945976, 21829558, 23758320]; PTPN22 [KEA, Reactome, SIGNOR; PMID 15659558, 16461343]; DLG1 [SIGNOR; PMID 34960191]
- Phosphorylation at Tyr597 by [this gene product] [PhosphoSite]
- Phosphorylation at Tyr598 by [this gene product] [PhosphoSite]
- Binding partners, no direction known: CD3G [InnateDB, Wang; PMID 11493682]; WAS [NetPath, Wang; PMID 12504004]

Intercellular roles and location: intracellular, plasma membrane, receptor
SIGNOR pathways: Mitochondrial dynamics in T cell exhaustion; P38 Signaling; T cell activation
NetPath pathways: B cell receptor (BCR); Prolactin; T Cell Receptor (TCR)
SignaLink pathways: Receptor tyrosine kinase; T-cell receptor

Target: ZAP70
Identifier: P43403
Protein name: Tyrosine-protein kinase ZAP-70